Organism: Moorella thermoacetica ATCC 39073
Source: RegPrecise 3
Regulator type: RNA regulatory element
Size: 3 genes in 1 operons
Method: comparative genomics reconstruction; positions are relative to the first gene's start codon

Regulated operons:
- ribD-ribE-ribBA. Element: ACGTCCTTCGGGGTT... at -273 (score 115.1). Genes: ribD (Moth_0915): Diaminohydroxyphosphoribosylaminopyrimidine deaminase (EC 3.5.4.26) / 5-amino-6-(5-phosphoribosylamino)uracil reductase (EC 1.1.1.193); ribE (Moth_0916): Riboflavin synthase alpha chain (EC 2.5.1.9); ribBA (Moth_0917): 3,4-dihydroxy-2-butanone 4-phosphate synthase / GTP cyclohydrolase II (EC 3.5.4.25).

Regulon: FMN regulon
Biological process: Riboflavin biosynthesis
Effector: Flavin mononucleotide
Regulator family: RF00050
Regulog: FMN - Thermoanaerobacterales
